Unc13a (MGI:MGI:3051532)
Organism: Mus musculus
Type: Gene Ontology causal activity model

Annotated activities:
- Unc13a has calmodulin binding [direct assay: PMID 31787876]
- Unc13a has diacylglycerol binding [direct assay: PMID 15123597]
- Unc13a acts causally upstream of or within regulation of short-term neuronal synaptic plasticity [mutant phenotype: PMID 11832228]
- Unc13a acts causally upstream of or within positive regulation of neurotransmitter secretion [mutant phenotype: PMID 11792326]
- Unc13a acts causally upstream of or within neuromuscular junction development [genetic interaction: PMID 15988013]
- Unc13a acts causally upstream of or within synaptic transmission, glutamatergic [genetic interaction, mutant phenotype: PMID 11792326, PMID 11832228]
- Unc13a acts causally upstream of or within amyloid-beta metabolic process [mutant phenotype: PMID 15123597]
- Unc13a acts causally upstream of or within synaptic vesicle maturation (occurs in hippocampus; occurs in glutamatergic neuron) [mutant phenotype: PMID 10440375]
- Unc13a acts causally upstream of or within innervation [genetic interaction: PMID 15988013]
- Unc13a has protein binding; input Casd1 [physical interaction: PMID 19812333]
- Unc13a has protein binding; input Dab2 [physical interaction: PMID 10488064]
- Unc13a has protein binding; input Pclo [physical interaction: PMID 19812333]
- Unc13a has vesicle docking activity; causally upstream of or within synaptic vesicle priming (occurs in CNS neuron (sensu Vertebrata)) [genetic interaction: PMID 19558619]
Other statements:
- Unc13a (located in axon) [direct assay: PMID 23791195]
- Unc13a (located in neuromuscular junction) [direct assay: PMID 15988013]
- Unc13a (located in presynapse (part of efferent neuron; part of organ of Corti)) [direct assay: PMID 25609709]
- Unc13a (located in synapse) [direct assay: PMID 23791195]